Pathway figure: Biosynthetic pathway of shikimic acid [indicating the over expression of aroE gene and enhancement in shikimic acid yield]
Paper: Generation of aroE overexpression mutant of Bacillus megaterium for the production of shikimic acid. Saptarshi Ghosh, et al. Microb Cell Fact. 2015;14:69. PMC4490670, F1
